RPS21B (SGD:S000003672)
GO-CAM causal activity model. Organism: Saccharomyces cerevisiae S288C.

Annotated activities:
- RPS21B acts in endonucleolytic cleavage in ITS1 to separate SSU-rRNA from 5.8S rRNA and LSU-rRNA from tricistronic rRNA transcript (SSU-rRNA, 5.8S rRNA, LSU-rRNA) [PMID 14627813]
- RPS21B acts in endonucleolytic cleavage to generate mature 3'-end of SSU-rRNA from (SSU-rRNA, 5.8S rRNA, LSU-rRNA) [PMID 14627813]
- RPS21B has structural constituent of ribosome [PMID 3533916]
Other statements:
- RPS21B (part of cytosolic small ribosomal subunit) [PMID 3533916]